diacylglycerol and triacylglycerol biosynthesis

Organism: Arabidopsis thaliana
Source: AraCyc 15.0

Identifier: TRIGLSYN-PWY
Synonyms: triglyceride biosynthesis; Kennedy pathway; TAG biosynthesis
Pathway class: Fatty Acid and Lipid Biosynthesis
Evidence: experimental
References: PMID 10829075, 15247387, 15907694, 10571850

Summary:
Triacylglycerol (TAG) is the major lipid reserve in plants and animals. The assembly of TAG occurs in the endoplasmic reticulum (ER). Four consecutive reactions are catalyzed by ER membrane bound enzymes. The two intermediates, phosphatidate and 1,2-diacylglycerol, are also substrates for the synthesis of membrane lipids glycosylglycerides and phosphoglycerides. Thus, the last step in the pathway, catalyzed by diacylglycerol acyltransferase, is the only dedicated step in triacylglycerol synthesis.

The traditional Kennedy pathway does not include the reaction (EC 2.3.1.158, phospholipid:diacylglycerol acyltransferase, PDAT) where phospholipid is utilized as the acyl donor in TAG formation. The role of the PDAT route in TAG biosynthesis was clearly shown in yeast[PMID 10829075]. PDAT activity in plants was demonstrated in a few oil seed plants including caster bean[PMID 10829075]. The caster bean seeds have a high content of ricinoleat in the seed oil. Ricinoleat and other unusual fatty acids are modified from acyl groups linked to phospholipids, and transferred to TAG afterwards. PDAT was proposed playing an important role in the last step. However, the contribution of PDAT to TAG biosynthesis in other plants is not clear. Overexpressing or knockout of the Arabidopsis PDAT had no effect on TAG biosynthesis[PMID 15247387, 15907694].

The constitution of different species of saturated and unsaturated fatty acids at the sn-1, sn-2, and sn-3 positions of the glycerol backbone varies among different plants, and is determined by substrate specificities of the three acyltransferases involved in this pathway. The composition of distinct fatty acids in TAG determines the quality and property of lipids of different plants, and also contributes to cold temperature sensitivity of different plants.

Steps:
1. a long-chain acyl-CoA + sn-glycerol 3-phosphate => a 1-acyl-sn-glycerol 3-phosphate + coenzyme A (EC 2.3.1.15; RXN-1381)
   enzyme: acyl-CoA:sn-glycerol-3-phosphate 1-O-acyltransferase, encoded by AT3G11325.2, AT1G02390.1, AT4G01950.2; evidence: computational
   enzyme: glycerol-3-phosphate O-acyltransferase, encoded by GPAT9 (AT5G60620); evidence: computational
   enzyme: glycerol-3-phosphate O-acyltransferase, encoded by GPAT6 (AT2G38110.1), GPAT4 (AT1G01610.1), AT5G06090.1, AT3G11430.1; evidence: experimental, PMID 12897259
   enzyme: glycerol-3-phosphate acyltransferase, encoded by GPAT2 (At1g02390); evidence: computational
   enzyme: glycerol-3-phosphate O-acyltransferase, encoded by GPAT8 (AT4G00400.1); evidence: author statement, experimental, PMID 17991776
   enzyme: glycerol-3-phosphate O-acyltransferase, encoded by GPAT1 (AT1G06520.1); located in mitochondrion, endoplasmic reticulum membrane; evidence: experimental, PMID 12897259
   enzyme: glycerol-3-phosphate O-acyltransferase, encoded by ATS1 (AT1G32200.1); located in chloroplast stroma
2. a long-chain acyl-CoA + a 1-acyl-sn-glycerol 3-phosphate => a 1,2-diacyl-sn-glycerol 3-phosphate + coenzyme A (EC 2.3.1.51; RXN-1623)
   enzyme: 1-acylglycerol-3-phosphate O-acyltransferase, encoded by AT3G57650.1, AT1G51260.1; evidence: computational, experimental, PMID 15772283
   enzyme: 1-acylglycerol-3-phosphate O-acyltransferase, encoded by AT3G18850.1, AT4G24160.1, AT1G75020.1; evidence: computational
   enzyme: 1-acylglycerol-3-phosphate O-acyltransferase, encoded by ATS2 (AT4G30580.1); evidence: experimental, PMID 15169931
   enzyme: acyl-CoA:1-acyl-sn-glycerol-3-phosphate 2-O-acyltransferase, encoded by AT1G64670.2; evidence: computational
3. H2O + a 1,2-diacyl-sn-glycerol 3-phosphate => phosphate + a 1,2-diacyl-sn-glycerol (EC 3.1.3.4; PHOSPHATIDATE-PHOSPHATASE-RXN)
   enzyme: phosphatidate phosphatase, encoded by LPP2 (AT1G15080); inhibited by N-ethylmaleimide; evidence: experimental, PMID 15960620, 11278556
   enzyme: 3-sn-phosphatidate phosphohydrolase, encoded by PAH2 (AT5G42870.1); evidence: experimental, PMID 19923426
   enzyme: phosphatidic acid phosphatase, encoded by LPPε2 (AT5G66450.1), LPPγ (AT5G03080.1), LPPε1 (AT3G50920.1); inhibited by Mg2+; located in chloroplast; evidence: experimental, PMID 17652095
   enzyme: phosphatidate phosphatase, encoded by AT3G58490.1, AT1G15080.1, AT2G01180.3, LPP4 (AT3G18220.1), AT4G22550.1, AT3G09560.1, AT5G66450.3; evidence: computational
   enzyme: 3-sn-phosphatidate phosphohydrolase, encoded by PAH1 (AT3G09560.2); inhibited by Mg2+; evidence: experimental, PMID 19923426
   enzyme: phosphatidate phosphatase, encoded by LPP3 (AT3G02600.1); evidence: computational, PMID 11278556
   enzyme: phosphatidate phosphatase, encoded by LPP1 (AT2G01180.1); inhibited by N-ethylmaleimide; evidence: experimental, PMID 11278556
   follows step 4
4. CTP + a 1,2-diacyl-sn-glycerol => CDP + a 1,2-diacyl-sn-glycerol 3-phosphate + H+ (EC 2.7.1.174; RXN-12959)
   no enzyme is linked to this step in the database
5. 2 1,2-diacyl-sn-glycerol <=> a triacyl-sn-glycerol + a 2-acylglycerol (EC 2.3.1; RXN-12383)
   no enzyme is linked to this step in the database
   follows step 3
6. a phosphatidylcholine [out] + a 1,2-diacyl-sn-glycerol [out] => a triacyl-sn-glycerol + a 1-acyl-sn-glycero-3-phosphocholine (EC 2.3.1.158; RXN-1641)
   enzyme: phospholipid:diacylglycerol acyltransferase, encoded by AT5G13640.1; evidence: experimental, PMID 15247387
   enzyme: phospholipid:diacylglycerol acyltransferase, encoded by AT3G05510.1, AT1G78690.1, AT3G44830.1; evidence: computational
   follows step 3
7. an acyl-CoA + a 1,2-diacyl-sn-glycerol => a triacyl-sn-glycerol + coenzyme A (EC 2.3.1.20; DIACYLGLYCEROL-O-ACYLTRANSFERASE-RXN)
   enzyme: acyl-CoA:diacylglycerol acyltransferase, encoded by AT5G41130.3, AT5G37300.4, AT3G02030.2, AT2G38995.2, AT5G41120.3; evidence: computational
   enzyme: diacylglycerol O-acyltransferase, encoded by AT3G26820.1, AT3G49200.1, AT1G48300.1, AT3G51520.1, AT5G53380.1, AT2G43255.2, AT5G53390.1, AT5G13640.1, AT5G12420.1, AT3G44830.1, AT3G49190.1, AT1G54570.1, AT5G16350.1, AT5G22490.1, AT1G72110.1, AT3G49210.1; evidence: computational
   enzyme: diacylglycerol O-acyltransferase, encoded by AT5G37300.1; located in endoplasmic reticulum membrane; evidence: computational
   enzyme: acyl-CoA:diacylglycerol acyltransferase, encoded by TAG1 (AT2G19450.1); located in endoplasmic reticulum; evidence: experimental, PMID 11402213. Note: Over-expression of the DGAT cDNA in wild type Arabidopsis seeds and assaying for the DGAT activity using homogenized seeds with three C14-labeled acyl-CoA indicated that 18:1-CoA, 18:2-CoA, and 20:1 CoA can all be utilized as acyl donors. The Arabidopsis DGAT activity has the highest substrate specificity with 20:1-CoA followed by 18:1-CoA and 18:2-CoA. When equal amounts of 20:1-CoA and 18:2-CoA were supplied together, the DGAT activity for 20:1-CoA was twice as much as for 18:2-CoA.
   follows step 3

Genes (53): AT3G11325, GPAT9, GPAT2, GPAT6, GPAT8, GPAT4, GPAT1, GPAT7, GPAT5, GPAT3, ATS1, LPAT2, LPAT5, ATS2, AT4G24160, LPAT3, LPAT4, BDG1, LPP2, PAH2, LPPepsilon2, SPP1, PAH1, PAP1, LPP4, LPP3, LPPbeta, LPPgamma, LPPepsilon1, PDAT, AT3G05510, At1g78690p, AT3G44830, AT5G41130, AT3G26820, WSD1, AT3G49200, DGAT3, DGAT2, AT5G53380, AT2G43255, FOP1, AT5G12420, AT3G02030, AT3G49190, PES1, TAG1, AT5G16350, AT5G22490, AT1G72110, AT3G49210, AT2G38995, AT5G41120
